Pathway figure: HSV modulates apoptosis signaling
Paper: The interplay between human herpes simplex virus infection and the apoptosis and necroptosis cell death pathways. Xiaoliang Yu, et al. Virol J. 2016;13:77. PMC4859980, F1
Text mining of the figure suggests these Homo sapiens genes: TNF, FADD, LAT, BID, CASP8, CASP9, CASP3, CASP7, TRADD

Caption: HSV modulates apoptosis signaling. Apoptosis is activated through both extrinsic and intrinsic pathways. In the extrinsic pathway, the ligation of a death receptor (e.g. tumor necrosis factor receptor-1; TNFR1) by its ligand promotes the assembly of the membrane-associated Complex I, which is composed of TRADD, TRAF2, RIP1, and cIAPs. This complex can activate NF-κB that initiates the transcription of some anti-apoptosis genes, such as cFLIP, IAPs and anti-apoptotic Bcl-2 family. During apoptosis, Complex I eventually triggers formation of Complex II, which is composed of FADD, RIP1, and pro-caspase-8, and leads to the activation of caspase-8. In the intrinsic pathway, cytochrome c is released from mitochondria to the cytoplasm, causing the formation of the apoptosome with Apaf-1 and pro-caspase-9, resulting in the activation of caspase-9. Activated caspase-8 and caspase-9 in turn cleave and activate downstream executioner caspases such as caspase-3 and caspase-7 for the execution of apoptosis. Activated caspase-8 also can engage the intrinsic pathway via cleavage of Bid to form tBid. HSV encodes anti-apoptotic viral proteins to subvert apoptotic signaling. Us3 can block the intrinsic pathway while R1 and LAT prevent the extrinsic pathway. gJ and LAT blocks both the intrinsic and the extrinsic pathways. gD activates NF-κB to enhancing the expression of anti-apoptotic genes. The regulatory proteins ICP4, ICP24 and ICP27 may indirectly inhibit apoptosis by promoting the production of later anti-apoptotic viral gene products. UL14 has HSP-like functions that may block caspases activation and apoptosis. Conversely, ICP0 promotes caspase activation and apoptosis
